Candidate Homo sapiens genes, from OCR of the figure and alias matching: AK1, MAK, DIABLO, TP53, TRAC

Caption: FB1-induced modification of the regulation of apoptosis in the rat liver. (C vs 10× FB1 treatment, mapped with Pathview on a KEGG pathway)
Paper: Liver Lipidomics,
Histology, Transcriptomics, and
Clinical Chemistry of Rats Intraperitoneally Treated with Fumonisin
B1 for 5 days. András Szabó, et al. J Agric Food Chem. 2025 Sep 17;73(39). PMC12492397, F15
Pathway figure: FB1-induced modification of the regulation of apoptosis in the rat liver
